methionine synthesis in an organism that the file does not name
Subsystem of OptFlux repository model iJK849, a genome-scale metabolic model of an organism that the file does not name. It holds 1 reaction.

reaction | equation | compartment | EC | gene rule | PMID
methionine synthase | 5-Methyltetrahydrofolate + homocys → thf + met | cytosol | - | - | -